Subcellular localization of proteins involved in invasion

Organism: Plasmodium falciparum 3D7
Source: Malaria Parasite Metabolic Pathways (MPMP)

Proteins in the map:
- AARP: PF3D7_0423400 (apical asparagine-rich protein AARP)
- AEP: PF3D7_1137200 (basal complex transmembrane protein 1)
- AMA -1: PF3D7_1133400 (apical membrane antigen 1)
- APH: PF3D7_0414600 (acylated pleckstrin-homology domain-containing protein, putative)
- APH: PF3D7_0820500 (protein transport protein YIF1, putative)
- APR2: PF3D7_1471600 (apical polar ring protein apr2, putative)
- ASP: PF3D7_0405900 (apical sushi protein)
- basal complex transmembrane protein 1: PF3D7_1137200
- CERLI1: PF3D7_0210600 (cytosolically exposed rhoptry leaflet interacting protein, protein CERLI1)
- Clag2: PF3D7_0220800 (cytoadherence linked asexual protein 2)
- Clag2: PF3D7_0831600 (cytoadherence linked asexual protein 8)
- CLAG3.1: PF3D7_0302200 (cytoadherence linked asexual protein 3.2)
- CLAG3.2: PF3D7_0929400 (high molecular weight rhoptry protein 2)
- CLAG8: PF3D7_0831600 (cytoadherence linked asexual protein 8)
- Clag9: PF3D7_0935800 (cytoadherence linked asexual protein 9)
- CLAMP: PF3D7_1030200 (claudin-like apicomplexan microneme protein)
- EBA -140: PF3D7_1301600 (erythrocyte binding antigen-140)
- EBA -165: PF3D7_0424300 (erythrocyte binding antigen-165, pseudogene)
- EBA -175: PF3D7_0731500 (erythrocyte binding antigen-175)
- EBA -181: PF3D7_0102500 (erythrocyte binding antigen-181)
- EMMA1: PF3D7_1134300 (erythrocyte membrane and merozoite antigen emma1)
- GAMA: PF3D7_0828800 (GPI-anchored micronemal antigen)
- GLURP: PF3D7_1035300 (glutamate-rich protein GLURP)
- MA: PF3D7_0316000 (microneme associated antigen)
- Merozoite organizing protein: PF3D7_0917000 (condensin complex subunit 3, putative? cnd3)
- MSA 180: PF3D7_1014100 (merozoite surface protein msa180)
- MSP -1: PF3D7_0930300 (merozoite surface protein 1)
- MSP -10: PF3D7_0620400 (merozoite surface protein 10)
- MSP -2: PF3D7_0206800 (merozoite surface protein 2)
- MSP 3.1: PF3D7_1035400 (merozoite surface protein 3)
- MSP -4: PF3D7_0207000 (merozoite surface protein 4)
- MSP -5: PF3D7_0206900 (merozoite surface protein 5)
- MSP -8: PF3D7_0502400 (ring-stage membrane protein 1 merozoite surface protein 8)
- MSP -9: PF3D7_1228600 (merozoite surface protein 9)
- MSP11/H103: PF3D7_1036000 (merozoite surface protein 11)
- MSP3.2: PF3D7_1035500 (merozoite surface protein 6)
- MSP3.3/H101: PF3D7_1035600 (merozoite surface protein)
- MSP3.4: PF3D7_1035700 (duffy binding-like merozoite surface protein)
- MSP3.8: PF3D7_1036300 (merozoite surface protein)
- MSP-7: PF3D7_1335100 (merozoite surface protein 7)
- MSRP1: PF3D7_1335000 (MSP7-like protein)
- MSRP2: PF3D7_1334800 (MSP7-like protein)
- MTRAP: PF3D7_1018800 (conserved protein, unknown function)
- Pf113: PF3D7_1420700 (surface protein P113)
- Pf12: PF3D7_0612700 (6-cysteine protein p12)
- Pf34: PF3D7_0419700 (apical merozoite protein)
- Pf38: PF3D7_0508000 (6-cysteine protein)
- Pf41: PF3D7_0404900 (6-cysteine protein)
- Pf92: PF3D7_1364100 (6-cysteine protein p92)
- PfRON12: PF3D7_1017100 (rhoptry neck protein 12)
- PfRON2: PF3D7_1452000 (rhoptry neck protein 2)
- PfRON4: PF3D7_1116000 (rhoptry neck protein 4)
- PfRON5: PF3D7_0817700 (rhoptry neck protein 5)
- PfRON6: PF3D7_0214900 (rhoptry neck protein 6)
- PfROP14: PF3D7_0613300 (rhoptry protein ROP14)
- PTRAMP/TSP-3: PF3D7_1218000 (thrombospondin-related apical membrane protein)
- Rab11A: PF3D7_1320600 (ras-related protein Rab-11A)
- RALP1: PF3D7_0722200 (rhoptry-associated leucine zipper-like protein 1)
- RAMA: PF3D7_0707300 (rhoptry-associated membrane antigen)
- RAP1: PF3D7_1410400 (rhoptry-associated protein 1)
- RAP2: PF3D7_0501600 (rhoptry-associated protein 2)
- RAP3: PF3D7_0501500 (rhoptry-associated protein 3)
- RASP2: PF3D7_0210600 (cytosolically exposed rhoptry leaflet interacting protein, protein CERLI1)
- RH1: PF3D7_0402300 (reticulocyte binding protein homologue 1 normocyte binding protein 1)
- RH2a: PF3D7_1335400 (reticulocyte binding protein 2 homologue a)
- RH2b: PF3D7_1335300 (reticulocyte binding protein 2 homologue b, ALKBH5)
- Rh3: PF3D7_1252400 (reticulocyte binding protein homologue 3, pseudogene)
- RH4: PF3D7_0424200 (reticulocyte binding protein homologue 4)
- RH5: PF3D7_0424100 (reticulocyte binding protein homologue 5)
- Rhop148: PF3D7_1366400 (rhoptry protein RHOP148)
- RhopH2: PF3D7_0905400 (high molecular weight rhoptry protein 3)
- RhopH2: PF3D7_1320000 (rhoptry protein 2, putative golgi protein 1)
- RhopH3: PF3D7_0302500 (cytoadherence linked asexual protein 3.1)
- rhoptry associated adhesin: PF3D7_1012200
- Rhoptry prot: PF3D7_1466900 (conserved plasmodium protein, unknown function)
- RIPR: PF3D7_0323400 (Rh5 interacting protein)
- RON11: PF3D7_1463900 (rhoptry neck protein 11, putative)
- RON3: PF3D7_1252100 (rhoptry neck protein 3)
- RP: PF3D7_1459900 (rhoptry protein, putative)
- S-Antigen: PF3D7_1035200 (S-antigen)
- SERA3: PF3D7_0207800 (serine repeat antigen 3)
- SERA4: PF3D7_0207700 (serine repeat antigen 4)
- SERA5: PF3D7_0207600 (serine repeat antigen 5)
- SERA6: PF3D7_0207500 (serine repeat antigen 6)
- SPATR: PF3D7_0212600 (secreted protein with altered thrombospondin repeat domain)
- SPM1: PF3D7_0909500 (subpellicular microtubule protein 1, putative)
- SRA: PF3D7_1431400 (surface-related antigen SRA)
- SUB2: PF3D7_1136900 (subtilisin-like protease 2)
- Surfin: PF3D7_0113100 (surface-associated interspersed protein 1.1 (SURFIN 1.1))
- Surfin: PF3D7_0113600 (surface-associated interspersed protein 1.2 (SURFIN 1.2), pseudogene)
- Surfin: PF3D7_0115000 (surface-associated interspersed protein 1.3 (SURFIN 1.3))
- Surfin: PF3D7_0402200 (surface-associated interspersed protein 4.1 (SURFIN 4.1), pseudogene)
- Surfin: PF3D7_0424400 (surface-associated interspersed protein 4.2 (SURFIN 4.2))
- Surfin: PF3D7_0800700 (surface-associated interspersed protein 8.3 (SURFIN 8.3))
- Surfin: PF3D7_0830800 (surface-associated interspersed protein 8.2 (SURFIN 8.2))
- Surfin: PF3D7_0831100 (surface-associated interspersed protein 8.1 (SURFIN 8.1))
- Surfin: PF3D7_1301800 (surface-associated interspersed protein 13.1 (SURFIN 13.1), pseudogene)
- Surfin: PF3D7_1477600 (surface-associated interspersed protein 14.1 (SURFIN 14.1))
- Trx-mero: PF3D7_1104400 (thioredoxin-like mero protein)

Category: Cell-Cell Interactions > Invasion
